Abbreviated androgen and estrogen pathway
AR Signaling in Breast Cancer. Bilal Rahim, et al. Cancers (Basel). 2017 Mar;9(3):21. PMC5366816, F1

Abbreviated androgen and estrogen pathway. Arrows represent direction of enzymatic conversion.
